Kinase: Prkch (protein kinase C, eta)
Species: Mus musculus
Database: PhosphoSitePlus kinase-substrate dataset
Notation: residue and position, then seven residues on each side, with modifiable residues in lower case

Substrates (4):
- Aicda (activation-induced cytidine deaminase): T140 GVQIGIMtFKDYFYC in APOBEC2 (in vitro, human kinase)
- Gsk3a (glycogen synthase kinase 3 alpha): S21 sGRARtssFAEPGGG (in vivo, human kinase)
- Gsk3b (glycogen synthase kinase 3 beta): S9 SGRPRttsFAEsCKP (in vivo, human kinase)
- Prkd1 (protein kinase D1): S744 ARIIGEksFRRsVVG in Pkinase (in vitro); S748 GEksFRRsVVGtPAy in Pkinase (in vitro)
